Predicted human protein complexes, hu.MAP 2.0, confidence level 2 of 5 (1 is the highest)

Complex 06575: ARNT2, SIM2
Complex 06586: LPAR1, IPPK
Complex 06587: ROCK1, ROCK2
Complex 06588: PTTG1, ESPL1
Complex 06601: CWC27, LSM6, LSM7, LSM8, LSM2, LSM4, LSM3
Complex 06604: MIER2, CDYL2, CDYL
Complex 06611: C11orf68, SZRD1, LARP6, STRAP, CSDE1
Complex 06619: SMU1, IK
Complex 06626: CCDC32, AP2S1, AP2A1, AP2B1
Complex 06634: CSPP1, GAN
Complex 06647: CASTOR2, CASTOR1, ZC2HC1A
Complex 06653: MICU2, MICU1
Complex 06687: IKZF1, IKZF2
Complex 06691: GADD45GIP1, MRPS18A, MRPL19, MRPL57, MRPL20, MRPL27, MRPL48, MRPL51, MRPL28, MRPL34, MRPL17, MRPL38, MRPL44, MRPL23, MRPL50, MRPL16, MRPL42, MRPL55, MRPL11, MRPL12, MRPL22, MRPL47, MRPL39, MRPL30, MRPL10, MRPL41, MRPL18, MRPL32, MRPL21, MRPL24, MRPL15, MRPL37, MRPL13, MRPL14, MRPL43, MRPL52, MRPL49, MRPL53, MRPL35, MALSU1, MRPL40, MRPS30, MRPL58, MRPL46, MRPL2, MRPL1, MRPL9, MRPL4, MRPL3, MRPL45
Complex 06693: SCMH1, PCGF2, CBX8, CBX4, BMI1, PHC1
Complex 06694: KLF16, BPGM
Complex 06695: PPP4R3B, PPP4R3A, PPP4R2, PPP4C
Complex 06701: DPYSL3, CRMP1
Complex 06707: TLE4, TLE2, TLE5, TLE1
Complex 06712: MRFAP1L1, MORF4L1, MORF4L2, MRFAP1, MRGBP, PALB2, EP400P1
Complex 06722: ZBTB38, SIRT1
Complex 06726: COPB1, COPB2, ARCN1, COPG1, COPE, COPA
Complex 06730: TLK2, TLK1
Complex 06741: MEAF6, ING3, EPC2
Complex 06756: PRIMA1, BCHE
Complex 06762: CEP128, KIF2A, TSNAX, MTCL2, TSN
Complex 06763: SERPINB3, SERPINB4
Complex 06771: CBR3, CBR1
Complex 06773: CYP3A43, CYP3A5, CYP3A7
Complex 06776: UBE2V1, FKBP2, GPX4
Complex 06777: CYTH3, CYTH1, CYTIP
Complex 06779: H2BC18, RBM34, DDX27
Complex 06783: CPNE4, CPNE6
Complex 06797: HSP90AB1, HSP90AA1, CDC37, FBL
Complex 06801: VPS51, VPS50, VPS52, VPS53, VPS54, EIPR1
Complex 06804: CST1, CST4
Complex 06807: PFKM, PFKL
Complex 06813: CCDC112, NOL4L, TEX9
Complex 06814: SEPSECS, CPPED1, ABLIM1
Complex 06816: IDH3A, IDH3B, IDH3G